Biotin biosynthesis in Herminiimonas arsenicoxydans

Class: Cofactor biosynthesis

Member: Malonyl-[acyl-carrier protein] O-methyltransferase, gene bioC (HEAR1671), UniProt A4G5P1, EC 2.1.1.197
  malonyl-[ACP] + S-adenosyl-L-methionine = malonyl-[ACP] methyl ester + S-adenosyl-L-homocysteine [RHEA:17105]
  Evidence for the pathway: by sequence model
Member: 8-amino-7-oxononanoate synthase, gene bioF (HEAR1669), UniProt A4G5N9, EC 2.3.1.47
  6-carboxyhexanoyl-[ACP] + L-alanine + H(+) = (8S)-8-amino-7-oxononanoate + holo-[ACP] + CO2 [RHEA:42288]
  Cofactors: pyridoxal 5'-phosphate
  Function: Catalyzes the decarboxylative condensation of pimeloyl-[acyl-carrier protein] and L-alanine to produce 8-amino-7-oxononanoate (AON), [acyl-carrier protein], and carbon dioxide.
  Evidence for the pathway: by sequence model

Sub-pathway: biotin from 7,8-diaminononanoate
Step 2 of 2: Biotin synthase, gene bioB (HEAR0102), UniProt A4G1F1, EC 2.8.1.6
  (4R,5S)-dethiobiotin + (sulfur carrier)-SH + 2 reduced [2Fe-2S]-[ferredoxin] + 2 S-adenosyl-L-methionine = (sulfur carrier)-H + biotin + 2 5'-deoxyadenosine + 2 L-methionine + 2 oxidized [2Fe-2S]-[ferredoxin] [RHEA:22060]
  Cofactors: [4Fe-4S] cluster, [2Fe-2S] cluster
  Evidence for the pathway: by sequence model
